MYT1L
Organism: Homo sapiens
Identifier: Q9UL68
Protein name: Myelin transcription factor 1-like protein

Regulation collected from pathway and interaction resources:
1. AR (Androgen receptor) regulates transcription of MYT1L [HTRIdb; PMID 20610535]
2. NR1I2 (Nuclear receptor subfamily 1 group I member 2) induces transcription of MYT1L [HTRI, HTRIdb, DoRothEA confidence D; PMID 19129222]
3. ZNF263 (Zinc finger protein 263) regulates transcription of MYT1L [PAZAR, ReMap, DoRothEA confidence B; PMID 19887448]

Intercellular roles and location: intracellular